N-acetyl-alpha-neuraminosyl-(2->3)-beta-D-galactosyl-(1->3)-N-acetyl-beta-galactosaminyl-(1->4)-[alpha-N-acetyl-9-O-acetylneuraminosyl-(2->8)-N-acetyl-alpha-neuraminosyl-(2->3)]-beta-D-galactosyl-(1->4)-beta-D-glucosyl-(11')-ceramide(3-)

SwissLipids class SLM:000782043.
Parent class: Ganglioside
Formula: C65H100N5O48R2
SMILES: [C@@]1(O[C@H]2[C@H]([C@H](O[C@H]([C@@H]2O)O[C@@H]3[C@H](O[C@@H](OC[C@@H]([C@@H](*)O)NC(=O)*)[C@@H]([C@H]3O)O)CO)CO)O[C@H]4[C@@H]([C@H]([C@@H](O)[C@H](O4)CO)O[C@@H]5O[C@@H]([C@@H]([C@@H]([C@H]5O)O[C@]6(O[C@]([C@@H]([C@H](C6)O)NC(C)=O)([C@@H]([C@@H](CO)O)O)[H])C([O-])=O)O)CO)NC(C)=O)(O[C@]([C@H](NC(=O)C)[C@H](C1)O)([C@@H]([C@H](O[C@]7(O[C@]([C@@H]([C@H](C7)O)NC(C)=O)([C@@H]([C@@H](COC(=O)C)O)O)[H])C([O-])=O)CO)O)[H])C([O-])=O
ChEBI: CHEBI:142333
Subclasses: Ganglioside Ac-O-9-GT1b(d18:1(4E)); Ganglioside Ac-O-9-GT1b(d18:0); Ganglioside Ac-O-9-GT1b(t18:0); Ganglioside Ac-O-9-GT1b(d20:0); Ganglioside Ac-O-9-GT1b(d20:1(4E))